Glucolipotoxicity of the Pancreatic Beta Cell
Glucolipotoxicity of the Pancreatic Beta Cell. Vincent Poitout, et al. Biochim Biophys Acta. ;1801(3):289-298. PMC2824006, F1

In the presence of simultaneously elevated levels of glucose and fatty-acid (FA), the increase in cytosolic malonyl-CoA resulting from glucose metabolism inhibits the enzyme carnitine-palmitoyl transferase-1 (CPT-1). Transport of long-chain acyl-CoA (LC-CoA) in the mitochondria is reduced, and the esterification pathway is preferentially activated, leading to cytosolic accumulation of lipid-derived signaling molecules such as ceramide, diglycerides (DG), phosphatidic acid (PA), phospholipids (PL), and triglycerides (TG).
